MNXR185102: reaction in the MetaNetX namespace

Reaction: Oxidized-flavodoxins + 7-8-Dihydroxyacyl-acyl-carrier-proteins + H2O = Reduced-flavodoxins + O2 + 7-Hydroxyacyl-acyl-carrier-proteins
Not balanced or not checked.

The same reaction in each source database:
- ModelSEED rxn43357: O2 + 2 H+ + Reduced-flavodoxins + 7-Hydroxyacyl-acyl-carrier-proteins = H2O + Oxidized-flavodoxins + 7-8-Dihydroxyacyl-acyl-carrier-proteins
